Emerging Role of OTUB2 in Diseases: From Cell Signaling Pathway to Physiological Function
The Emerging Role of OTUB2 in Diseases: From Cell Signaling Pathway to Physiological Function. Jun Li, et al. Front Cell Dev Biol. 2022;10:820781. PMC8926145, F2

The role of OTUB2 in the Hippo pathway. OTUB2 was SUMOylated in the case of RAS gene mutation and interacted with the SIM of YAP/TAZ, thereby reducing the presence of the K48 polyubiquitin chain on YAP/TAZ. Undergraded YAP/TAZ entered the nucleus to stimulate the expression of downstream genes, causing a series of reactions that were not conducive to the normal physiological function of the human body.
